A biochemical reaction

Equation:
D-Apiitol + NAD+ <=> D-Apiose + NADH + H+

Compounds:
NAD+ (C00003, C21H28N7O14P2)
NADH (C00004, C21H29N7O14P2)
H+ (C00080, H)
D-Apiose (C01488, C5H10O5)
D-Apiitol (C01569, C5H12O5)

Substrate-product pairs:
NAD+ / NADH (RC00001)
D-Apiose / D-Apiitol (RC00099)

This reaction is D-apiitol:NAD+ 1-oxidoreductase.
KEGG reaction R03577

Enzymes:
apiose 1-reductase (EC 1.1.1.114)

Cross-references:
RHEA: 15304
